Text mining of the figure suggests these Homo sapiens genes: TLR4, TRAF6, IRAK1, IRAK4, MYD88, TIRAP, IL1B

Caption: Molecular Mechanism Underlying Microglial Activation Following CVA. TLRs play critical roles in the activation of microglia during the neuroinflammatory response induced by damage-associated molecular patterns (DAMPs) in stroke. MyD88 recruits IRAK family kinases through its death domain (DD). IRAK proteins interact with TRAF-6, allowing TRAF-6 to activate the MAPKKK TAK1. TAK1 phosphorylates the IKK complex, activating it. The activated IKK complex phosphorylates IκB, marking it for degradation and thereby releasing NF-κB (p50/p65). Once released, it translocates into the nucleus, where it promotes the transcription of specific target genes. Additionally, TAK1 can stimulate the AP-1 pathway by activating the pathway of MAP kinases. TNF-α receptor activation induces the canonical pro-inflammatory transcriptional factors such as NF-κB and subsequent production of inflammatory mediators. Abbreviations: BBB, blood–brain barrier; DAMPs, damage-associated molecular patterns; TLR4, toll-like receptor 4; TNF-α R, tumor necrosis factor-alpha receptor; TAK1, transforming growth factor-beta-activated kinase 1; MyD88, adapter protein myeloid differentiation factor 88; IRAK, interleukin receptor associated kinase; TRAF6, tumor necrosis factor receptor-associated factor 6; TIRAP, toll-interleukin 1 receptor domain containing adaptor protein; MAP3K, mitogen-activated protein kinase kinase kinase; IKKs, IκB kinases; PI3K, phosphoinositide 3-kinase; IkBa, inhibitor of kappa light chain gene enhancer in B cells, alpha; Akt, v-akt murine thymoma viral oncogene homolog; Mek1/2, mitogen-activated protein kinase kinases 1/2; Mkk4/7, mitogen-activated protein kinase kinase 4/7; Mek3/6, mitogen-activated protein kinase kinases 3/6; ERK1/2, extracellular regulated kinase 1/2; JNK, c-Jun NH2-terminal kinase; AP-1, activator protein 1; TNF-α, tumor necrosis factor alpha; IL-1B, interleukin-10; iNOS, inducible nitric oxide synthase. Created with BioRender
Paper: Microglial Activation in Cerebrovascular Accidents and the Manifestation of Major Depressive Disorder: A Comprehensive Review. Karla Cristina Razón-Hernández, et al. Brain Sci. 2026 Jan;16(1). PMC12838845, F2
Pathway figure: Molecular Mechanism Underlying Microglial Activation Following CVA
